EC 2.5.1.B21: S-adenosyl-L-methionine hydroxide adenosyltransferase (BRENDA)
Synonyms: duf-62, duf62, SAM hydroxide adenosyltransferase
BRENDA pathways: methionine metabolism

Protein:
- Salinispora arenicola [Deng 2009]
- PH0463 (O58212); Pyrococcus horikoshii [Deng 2009, Deng 2008b]
- PH0463 (O58212) (strain OT3); Pyrococcus horikoshii, Pyrococcus horikoshii OT-3 [Deng 2008a]

Natural substrates and products:
- S-adenosyl-L-methionine + H2O -> adenosine + L-methionine + H+ (the enzyme is most active at pH 8.5, so perhaps it has a regulatory role in influencing the cellular pH in the host organism. Many, but not all of the duf-62 containing organisms are extremophiles); Pyrococcus horikoshii [Deng 2008b]

Substrates and products:
- 5'-deoxy-5'-chloroadenosine + H2O -> adenosine + ? (adenosine is generated from 5'-deoxy-5'-chloroadenosine with much lower efficiency than from S-adenosyl-L-methionine); Pyrococcus horikoshii, Pyrococcus horikoshii OT-3 [Deng 2008a]
- S-adenosyl-L-methionine + H2O -> adenosine + L-methionine + H+; Salinispora arenicola [Deng 2009]
- S-adenosyl-L-methionine + H2O -> adenosine + L-methionine + H+ (conversion of S-adenosyl-L-methionine into adenosine by the attack of a hydroxide ion from water at C5 of S-adenosyl-L-methionine. No new products are detected by HPLC or NMR spectroscopy after the incubation of the enzyme with S-adenosyl-L-methionine and F-, Cl-, or NH4+ ions at high mM concentrations. In all cases adenosine is generated in a manner consistent with normal enzymatic turnover, with water providing the nucleophil); Pyrococcus horikoshii, Pyrococcus horikoshii OT-3 [Deng 2008a]
- S-adenosyl-L-methionine + H2O -> adenosine + L-methionine + H+ (mechanistic hypothesis for SAM hydroxide adenosyltransferase); Pyrococcus horikoshii [Deng 2008b]
- S-adenosyl-L-methionine + H2O -> adenosine + L-methionine + H+ (the amino acid Asp-Arg-His triad and particularly the Asp-Arg ion pair appears to play an important role in holding the water for nucleophilic attack as S-adenosyl-L-methionine binds and becomes proximate); Pyrococcus horikoshii [Deng 2009]

Inhibitors (-):
- S-adenosyl-L-homocysteine; Pyrococcus horikoshii [Deng 2008a]

Ki:
- 0.0036 mM for S-adenosyl-L-homocysteine (pH 8.5, 37°C); Pyrococcus horikoshii [Deng 2008a]

KM:
- 0.001 mM for S-adenosyl-L-methionine (pH 7.9, 37°C, wild-type enzyme); Salinispora arenicola [Deng 2009]
- 0.0014 mM for S-adenosyl-L-methionine (pH 7.9, 37°C, mutant enzyme H130A); Salinispora arenicola [Deng 2009]
- 0.0017 mM for S-adenosyl-L-methionine (pH 7.9, 37°C, mutant enzyme H130Y); Salinispora arenicola [Deng 2009]
- 0.0392 mM for S-adenosyl-L-methionine (pH 8.5, 37°C); Pyrococcus horikoshii [Deng 2008a]

kcat:
- 0.0007 s-1 for S-adenosyl-L-methionine (pH 7.9, 37°C, mutant enzyme H130Y); Salinispora arenicola [Deng 2009]
- 0.0027 s-1 for S-adenosyl-L-methionine (pH 7.9, 37°C, mutant enzyme H130A); Salinispora arenicola [Deng 2009]
- 0.0075 s-1 for S-adenosyl-L-methionine (pH 7.9, 37°C, wild-type enzyme); Salinispora arenicola [Deng 2009]
- 0.14 s-1 for S-adenosyl-L-methionine (pH 8.5, 37°C); Pyrococcus horikoshii [Deng 2008a]

kcat/KM:
- 0.41 mM-1 s-1 for S-adenosyl-L-methionine (pH 7.9, 37°C, mutant enzyme H130Y); Salinispora arenicola [Deng 2009]
- 1.9 mM-1 s-1 for S-adenosyl-L-methionine (pH 7.9, 37°C, mutant enzyme H130A); Salinispora arenicola [Deng 2009]
- 7.5 mM-1 s-1 for S-adenosyl-L-methionine (pH 7.9, 37°C, wild-type enzyme); Salinispora arenicola [Deng 2009]

Variants:
- D72A (complete loss of activity); Salinispora arenicola [Deng 2009]
- H130A (25% of wild-type activity); Salinispora arenicola [Deng 2009]
- H130Y (5% of wild-type activity); Salinispora arenicola [Deng 2009]
- R79A (almost inactive protein); Salinispora arenicola [Deng 2009]

pH optimum:
- 7.9 (assay at); Salinispora arenicola [Deng 2009]
- 8.5; Pyrococcus horikoshii [Deng 2008a, Deng 2008b]

pH range:
- 5-10 (the enzyme is inactive below pH 5 and above pH 10); Pyrococcus horikoshii [Deng 2008a]

Temperature optimum:
- 37 °C (assay at); Pyrococcus horikoshii, Salinispora arenicola [Deng 2008a, Deng 2009, Deng 2008b]

Thermal stability:
- 80 °C (the enzyme retains full activity after being heated at 80°C for 30 min and then cooled to 37°C); Pyrococcus horikoshii [Deng 2008a]

Crystal structure:
- recombinant enzyme, sitting-drop vapour diffusion technique; Pyrococcus horikoshii [Deng 2009]

Cloning:
- expression in Escherichia coli; Pyrococcus horikoshii [Deng 2008a, Deng 2008b]
- expression in Escherichia coli BL21(DE3); Salinispora arenicola [Deng 2009]

Names used:
- duf-62; Pyrococcus horikoshii [Deng 2008b]
- duf62 (gene name. duf: domain of unknown function. Found in extremophiles); Pyrococcus horikoshii [Deng 2008a]
- SAM hydroxide adenosyltransferase; Pyrococcus horikoshii, Salinispora arenicola [Deng 2008a, Deng 2009, Deng 2008b]

References:
[Deng 2008a] Deng, H.; Botting, C.H.; Hamilton, J.T.; Russell, R.J.; O'Hagan, D. S-adenosyl-L-methionine:hydroxide adenosyltransferase: a SAM enzyme (2008), Angew. Chem. Int. Ed. Engl., 47, 5357-5361.
[Deng 2009] Deng, H.; McMahon, S.A.; Eustaquio, A.S.; Moore, B.S.; Naismith, J.H.; O'Hagan, D. Mechanistic insights into water activation in SAM hydroxide adenosyltransferase (duf-62) (2009), Chembiochem, 10, 2455-2459.
[Deng 2008b] Deng, H.; O'Hagan, D. The fluorinase, the chlorinase and the duf-62 enzymes (2008), Curr. Opin. Chem. Biol., 12, 582-592.